Organism: Bos taurus
Type: enzyme
General function: Involved in signal transducer activity
Specific function: Guanine nucleotide-binding proteins (G proteins) are involved as a modulator or transducer in various transmembrane signaling systems. The beta and gamma chains are required for the GTPase activity, for replacement of GDP by GTP, and for G protein-effector interaction.

## Associated metabolites
Guanine

Protein: Guanine nucleotide-binding protein G(I)/G(S)/G(T) subunit beta-1 (gene GNB1, UniProt P62871, BMDBP02206)